Relations of Homo sapiens SNX19 in Comparative Toxicogenomics Database, through Pathway Commons

SNX19 is affected by FR900359 [PMID 37730182]; aflatoxin B1 [PMID 27153756]; aristolochic acid A [PMID 33212167]; atrazine [PMID 22378314]; benzo[a]pyrene [PMID 27901495]; bisphenol A [PMID 31601247]; carbamazepine [PMID 25979313]; cobalt dichloride [PMID 19376846]; disodium selenite [PMID 18175754]; doxorubicin [PMID 29803840]; fulvestrant [PMID 31601247]; methotrexate [PMID 24449571]; methyl methanesulfonate [PMID 23649840]; paracetamol [PMID 21420995]; sodium arsenite [PMID 28589171]; sunitinib [PMID 31533062]; valproic acid [PMID 23179753].